Relations of Homo sapiens AOC2 in Comparative Toxicogenomics Database, through Pathway Commons
Pathway Commons computed the links between genes from records about chemicals. Many just mean that two genes share a chemical or a treatment in the cited papers.

AOC2 is affected by 2,2',4,4',5,5'-hexachlorobiphenyl [PMID 23146750]; 2,2',4,4'-Tetrabromodiphenyl ether [PMID 23146750]; 3,3',4,4',5-pentachlorobiphenyl [PMID 23146750]; CGP 52608 [PMID 28238834]; Copper [PMID 20971185]; Lactic Acid [PMID 30851411]; N(alpha)-methyl-L-tryptophan [PMID 31054353]; Zinc deficiency [PMID 18593933]; acrylamide [PMID 32763439]; aristolochic acid A [PMID 33212167]; benzo[a]pyrene [PMID 27901495]; benzo[a]pyrene diol epoxide I [PMID 20382639]; bisphenol A [PMID 23146750, 32156529]; cisplatin [PMID 27392435]; cyclosporin A [PMID 25562108]; formaldehyde [PMID 23649840, 27664576]; iron dichloride [PMID 35984750]; ozone [PMID 35430440]; perfluorooctanoic acid [PMID 23146750, 33138996]; quercetin [PMID 21632981]; silicon dioxide [PMID 25351596]; sulforaphane [PMID 31838189]; tris(2-butoxyethyl) phosphate [PMID 29024780]; urethane [PMID 28818685].
AOC2 is in a complex with RORA.